sulconazole
Rattus norvegicus, Comparative Toxicogenomics Database, MeSH C033308

Effects on cell and tissue processes:
- sulconazole results in decreased cholesterol biosynthetic process, in Lens, Crystalline, Cells, Cultured (PMID 34890705)
- [sulconazole results in decreased cholesterol biosynthetic process] which results in decreased abundance of Cholesterol, in Lens, Crystalline, Cells, Cultured (PMID 34890705)
- sulconazole affects maintenance of lens transparency, in Lens, Crystalline, Cells, Cultured (PMID 34890705)
